A compound

[Properties]
  Formula: C15H26O
  Exact mass: 222.1984
  Mol weight: 222.37

[Reactions]
  (+)-beta-Caryophyllene + H2O <=> this compound (R09835, EC 4.2.1.138)

[Pathways]
  Sesquiterpenoid and triterpenoid biosynthesis (map00909)

This compound is (+)-Caryolan-1-ol.
KEGG compound C19974

[Cross-references]
  PubChem: 135626440
